MIBiG BGC0002366: enterocin, neoenterocin A, neoenterocin B

Organism: Streptomyces sp. SCSIO 11863 (NCBI taxon 1333476)
Biosynthetic class: PKS
Locus: MK388865.1. Evidence linking the locus to the compound: Heterologous expression; Knock-out studies
Annotation: completeness unknown, quality questionable.

Compounds
- enterocin: SMILES COC1=CC(=O)OC(=C1)[C@@H]2[C@@]3(C[C@@H]4[C@H]([C@]2([C@@H]([C@]3(C(=O)O4)O)C(=O)C5=CC=CC=C5)O)O)O; database ids npatlas:NPA009644, pubchem:23654446, chemspider:19978603
- neoenterocin A: SMILES CO/C(C)=C/C1=C2C(=O)C[C@@H](O)CC2=C(C(=O)C(=O)C2=CC=CC=C2)O1; database ids npatlas:NPA026863, pubchem:146683280
- neoenterocin B: SMILES CO/C(C)=C/C1=C2C(=O)[C@H](O)[C@@H](O)CC2=C(C(=O)C(=O)C2=CC=CC=C2)O1; database ids npatlas:NPA026864, pubchem:146683281

Genes, in cluster order
- QIC03929.1 (328 aa, - strand): EncT. predicted role: transport
- QIC03930.1 (215 aa, + strand): EncS. predicted role: regulatory
- QIC03931.1 (401 aa, + strand): EncR. predicted role: biosynthetic, additional; domains p450
- QIC03932.1 (81 aa, + strand): EncQ
- QIC03933.1 (523 aa, + strand): EncP
- QIC03934.1 (130 aa, + strand): EncO
- QIC03935.1 (522 aa, - strand): EncN. predicted role: biosynthetic, additional; domain order AMP-binding
- QIC03936.1 (464 aa, - strand): EncM. predicted role: biosynthetic, additional
- QIC03937.1 (340 aa, - strand): EncL. predicted role: biosynthetic, additional; domain order PKS_AT
- QIC03938.1 (82 aa, - strand): EncC. predicted role: biosynthetic, additional; domain order ACP
- QIC03939.1 (407 aa, - strand): EncB. predicted role: biosynthetic; domain order PKS_KS(Modular-KS)
- QIC03940.1 (440 aa, - strand): EncA. predicted role: biosynthetic; domain order PKS_KS(Iterative-KS)
- QIC03941.1 (266 aa, + strand): EncD. predicted role: biosynthetic, additional; domain order PKS_KR
- QIC03942.1 (241 aa, + strand): EncK
- QIC03943.1 (406 aa, + strand): EncJ. predicted role: biosynthetic, additional
- QIC03944.1 (258 aa, - strand): EncI. predicted role: biosynthetic, additional; domain order ECH
- QIC03945.1 (535 aa, - strand): EncH. predicted role: biosynthetic, additional; domain order AMP-binding
- QIC03946.1 (166 aa, + strand): EncG
- QIC03947.1 (283 aa, - strand): EncF. predicted role: regulatory
- QIC03948.1 (150 aa, - strand): EncE. predicted role: regulatory

References: PMID 31657934